PPCDC (phosphopantothenoylcysteine decarboxylase)
Signalling relations curated in SPIKE. Organism: Homo sapiens.

- Interacts with: DBI (Y2H) [PMID 16169070, 17145710]; CENPT (Y2H) [PMID 16169070]